Patulin (cpd16547) in ModelSEED biochemistry

formula C7H6O4, charge 0, mass 154.0; SMILES O=C1C=C2C(=CCOC2O)O1; InChIKey ZRWPUFFVAOMMNM-UHFFFAOYSA-N

Synonyms: (2,4-dihydroxy-2H-pyran-3(6H)-ylidene)acetic acid, 3,4-lactone; (2,4-dihydroxy-2H-pyran-3(6H)-ylidene)acetic acid-3,4-lactone; 4,6-dihydro-4-hydroxy-2H-furo(3,2-c)pyran-2-one; 4-hydroxy-4H-furo[3,2-c]pyran-2(6H)-one; PAT; clavacin; clavatin; claviform

KEGG C16748; MetaCyc CPD-16726; ChEBI 74926

Formed in:
- NADP + (5E)-5-(2-hydroxyethylidene)-4-(hydroxymethyl)furan-2-one <=> NADPH + H+ + Patulin (rxn41082)
- Sulfur-Acceptors + (5E)-5-(2-hydroxyethylidene)-4-(hydroxymethyl)furan-2-one <=> 2 H+ + Patulin + Donor-H2 (rxn55217)